# formate:CoB-CoM heterodisulfide,ferredoxin reductase
EC 1.8.98.6
Class: Oxidoreductases > Acting on a sulfur group of donors > With other, known, physiological acceptors
Systematic name: coenzyme B,coenzyme M,ferredoxin:formate oxidoreductase

## Reaction
2 CO2 + 2 reduced ferredoxin [iron-sulfur] cluster + CoB + CoM + 2 H+ = 2 formate + 2 oxidized ferredoxin [iron-sulfur] cluster + CoM-S-S-CoB

## Reactions in KEGG
Coenzyme B + Coenzyme M + 2 Reduced ferredoxin + 2 CO2 + 2 H+ <=> Coenzyme M 7-mercaptoheptanoylthreonine-phosphate heterodisulfide + 2 Oxidized ferredoxin + 2 Formate (R11944)

## Substrates
CO2; reduced ferredoxin [iron-sulfur] cluster; CoB; CoM; H+

## Products
formate; oxidized ferredoxin [iron-sulfur] cluster; CoM-S-S-CoB

## Pathways
Methane metabolism (map00680)
Metabolic pathways (map01100)
Microbial metabolism in diverse environments (map01120)

## Comment
The enzyme is found in formate-oxidizing CO2-reducing methanogenic archaea such as Methanococcus maripaludis. It consists of a cytoplasmic complex of HdrABC reductase and formate dehydrogenase. Electron pairs donated by formate dehydrogenase are transferred to the HdrA subunit of the reductase, where they are bifurcated, reducing both ferredoxin and CoB-CoM heterodisulfide. cf. EC 1.8.7.3, ferredoxin:CoB-CoM heterodisulfide reductase, EC 1.8.98.4, coenzyme F420:CoB-CoM heterodisulfide,ferredoxin reductase, EC 1.8.98.5, H2:CoB-CoM heterodisulfide,ferredoxin reductase, and EC 1.8.98.1, dihydromethanophenazine:CoB-CoM heterodisulfide reductase.

## Orthologs
F420-non-reducing hydrogenase iron-sulfur subunit (mvhD, vhuD, K14127)
heterodisulfide reductase subunit A2 (hdrA2, K03388)
heterodisulfide reductase subunit B2 (hdrB2, K03389)
formate dehydrogenase (coenzyme F420) alpha subunit (fdhA, K22516)
formate dehydrogenase (coenzyme F420) beta subunit (fdhB, K00125)
heterodisulfide reductase subunit C2 (hdrC2, K03390)

## History
EC 1.8.98.6 created 2017

## References
Costa KC et al. Protein complexing in a methanogen suggests electron bifurcation and electron delivery from formate to heterodisulfide reductase. Proc Natl Acad Sci U S A 107:11050-5 (2010) PMID:20534465
Costa KC et al. VhuD facilitates electron flow from H2 or formate to heterodisulfide reductase in Methanococcus maripaludis. J Bacteriol 195:5160-5 (2013) PMID:24039260
